ASP-3026-resistant ALK mutants

Organism: Homo sapiens
Source: Reactome R-HSA-9717264

Parent pathway: Drug resistance of ALK mutants

ASP3026 is a second generation tyrosine kinase inhibitor with activity against ALK fusions in non-small cell lung cancers (NSCLC) and anaplastic large cell lymphomas (ALCLs). This pathway describes ALK mutants that are resistant to inhibition by ASP3026 (Amin et al, 2016; Katayama et al, 2014; George et al, 2008; Mori et al, 2014; reviewed Roskoski, 2013; Lovly and Pao, 2012)
Evidence (PubMed): 22323827, 25228534, 24419060, 27009859, 18923525, 23201355

Steps:

Step 1. ASP-3026- resistant ALK mutants don't bind ASP-3026
The following ALK mutants are resistant to inhibition by ASP-3026:
ALK T1551M: Amin et al 2016
ALK I1171S: Amin et al 2016
ALK I1171T: Katayama et al, 2014
ALK F1174L: Amin et al, 2016 (moderate)
ALKR 1192P: Amin et al, 2016
ALK G1269A: Amin et al, 2016 (moderate)
Failed reaction: it does not take place, and no products form. Normal inputs: ASP3026 [cytosol] + ASP3026-resistant ALK mutants [plasma membrane]
Where:
  ASP3026 = ASP-3026 [Guide to Pharmacology:7740]
  ASP3026-resistant ALK mutants = any of ALK T1151M dimer, ALK I1171S dimer, ALK I1171T dimer, ALK F1174L dimer, ALK R1192P dimer, ALK G1269A dimer
  ALK T1151M dimer = complex of 2 ALK T1151M
  ALK I1171S dimer = complex of 2 ALK I1171S
  ALK I1171T dimer = complex of 2 ALK I1171T
  ALK F1174L dimer = complex of 2 ALK F1174L
  ALK R1192P dimer = complex of 2 ALK R1192P
  ALK G1269A dimer = complex of 2 ALK G1269A
Evidence (PubMed): 25228534, 27009859

Genes (1): ALK